# phosphomannomutase (PMM, UniProt O80840)

Organism: Arabidopsis thaliana
EC: 5.4.2.8

## Function
Phosphomannomutase is an enzyme found in the cytosol that catalyzes the interconversion of D-mannose 6-phosphate and D-mannose 1-phosphate in mannose metabolism.

## Reactions catalysed
Mannose 6-phosphate <=> D-Mannose 1-phosphate